Acromesomelic dysplasia, Demirhan type
KEGG disease H00468
Also called: Acromesomelic dysplasia with genital anomalies
Category: Congenital malformation

Acromesomelic dysplasia with genital anomalies is a condition that shows severe limb malformation with brachydactyly. Hypogonadism is also present. It is caused by homozygous mutation of BMPR1B.

## Genes
  BMPR1B (bone morphogenetic protein receptor type 1B)

## Pathways
  TGF-beta signaling pathway (hsa04350)
  Axon guidance (hsa04360)
  Hippo signaling pathway (hsa04390)
  Signaling pathways regulating pluripotency of stem cells (hsa04550)

## Parent group
  Acromesomelic dysplasia

## Classification
  Human diseases in ICD-11 classification > 20 Developmental anomalies > Multiple developmental anomalies or syndromes > LD24  Syndromes with skeletal anomalies as a major feature

## Cross-references
  ICD-11: LD24.9
  MeSH: C537913
  OMIM: 609441

## References
  Demirhan O et al. A homozygous BMPR1B mutation causes a new subtype of acromesomelic chondrodysplasia with genital anomalies. J Med Genet 42:314-7 (2005) doi:10.1136/jmg.2004.023564
  Mundlos S. The brachydactylies: a molecular disease family. Clin Genet 76:123-36 (2009) doi:10.1111/j.1399-0004.2009.01238.x
